Ornithine Drug Metabolism Action Pathway (SMP0142604, PW144272)

Organism: Homo sapiens
Category: Drug Action

Compounds and other labels in the diagram
Ornithine